ARP4 (SGD:S000003617)
Organism: Saccharomyces cerevisiae S288C
Type: Gene Ontology causal activity model

Annotated activities:
- ARP4 has chromatin binding [direct assay: PMID 10436015]
- ARP4 has histone binding [direct assay: PMID 10911987]
- ARP4 acts in regulation of DNA-templated transcription [mutant phenotype: PMID 8598290]
- ARP4 acts in regulation of transcription by RNA polymerase II [direct assay: PMID 10911987]
- ARP4 acts in DNA repair [direct assay: PMID 12353039]
- ARP4 acts in chromatin organization [mutant phenotype: PMID 10436015]
- ARP4 acts in kinetochore assembly [mutant phenotype: PMID 17452364]
- ARP4 acts in chromatin remodeling [direct assay: PMID 14645854]
Other statements:
- ARP4 (located in chromatin) [direct assay: PMID 10436015]
- ARP4 (located in nucleus) [direct assay: PMID 10911987]
- ARP4 (part of Ino80 complex) [physical interaction: PMID 10952318]
- ARP4 (part of NuA4 histone acetyltransferase complex) [direct assay: PMID 10911987]
- ARP4 (part of Swr1 complex) [direct assay: PMID 16299513]